Curated chemical-gene interactions, Comparative Toxicogenomics Database (part 108 of 110)
Organism: Homo sapiens

- [NOG protein co-treated with Vorinostat co-treated with the compound co-treated with 4-(5-benzo(1,3)dioxol-5-yl-4-pyridin-2-yl-1H-imidazol-2-yl)benzamide] results in decreased expression of TSPAN5 mRNA (PMID 27188386)
- [NOG protein co-treated with Vorinostat co-treated with the compound co-treated with 4-(5-benzo(1,3)dioxol-5-yl-4-pyridin-2-yl-1H-imidazol-2-yl)benzamide] results in decreased expression of TTLL6 mRNA (PMID 27188386)
- [NOG protein co-treated with Vorinostat co-treated with the compound co-treated with 4-(5-benzo(1,3)dioxol-5-yl-4-pyridin-2-yl-1H-imidazol-2-yl)benzamide] results in decreased expression of TTYH1 mRNA (PMID 27188386)
- [NOG protein co-treated with Vorinostat co-treated with the compound co-treated with 4-(5-benzo(1,3)dioxol-5-yl-4-pyridin-2-yl-1H-imidazol-2-yl)benzamide] results in decreased expression of TYRO3 mRNA (PMID 27188386)
- [NOG protein co-treated with Vorinostat co-treated with the compound co-treated with 4-(5-benzo(1,3)dioxol-5-yl-4-pyridin-2-yl-1H-imidazol-2-yl)benzamide] results in decreased expression of UNC79 mRNA (PMID 27188386)
- [NOG protein co-treated with Vorinostat co-treated with the compound co-treated with 4-(5-benzo(1,3)dioxol-5-yl-4-pyridin-2-yl-1H-imidazol-2-yl)benzamide] results in decreased expression of URGCP mRNA (PMID 27188386)
- [NOG protein co-treated with Vorinostat co-treated with the compound co-treated with 4-(5-benzo(1,3)dioxol-5-yl-4-pyridin-2-yl-1H-imidazol-2-yl)benzamide] results in decreased expression of UTP18 mRNA (PMID 27188386)
- [NOG protein co-treated with Vorinostat co-treated with the compound co-treated with 4-(5-benzo(1,3)dioxol-5-yl-4-pyridin-2-yl-1H-imidazol-2-yl)benzamide] results in decreased expression of WASF1 mRNA (PMID 27188386)
- [NOG protein co-treated with Vorinostat co-treated with the compound co-treated with 4-(5-benzo(1,3)dioxol-5-yl-4-pyridin-2-yl-1H-imidazol-2-yl)benzamide] results in decreased expression of WDFY1 mRNA (PMID 27188386)
- [NOG protein co-treated with Vorinostat co-treated with the compound co-treated with 4-(5-benzo(1,3)dioxol-5-yl-4-pyridin-2-yl-1H-imidazol-2-yl)benzamide] results in decreased expression of XYLT1 mRNA (PMID 27188386)
- [NOG protein co-treated with Vorinostat co-treated with the compound co-treated with 4-(5-benzo(1,3)dioxol-5-yl-4-pyridin-2-yl-1H-imidazol-2-yl)benzamide] results in decreased expression of YPEL2 mRNA (PMID 27188386)
- [NOG protein co-treated with Vorinostat co-treated with the compound co-treated with 4-(5-benzo(1,3)dioxol-5-yl-4-pyridin-2-yl-1H-imidazol-2-yl)benzamide] results in decreased expression of ZNF22-AS1 mRNA (PMID 27188386)
- [NOG protein co-treated with Vorinostat co-treated with the compound co-treated with 4-(5-benzo(1,3)dioxol-5-yl-4-pyridin-2-yl-1H-imidazol-2-yl)benzamide] results in decreased expression of ZNF385B mRNA (PMID 27188386)
- [NOG protein co-treated with Vorinostat co-treated with the compound co-treated with 4-(5-benzo(1,3)dioxol-5-yl-4-pyridin-2-yl-1H-imidazol-2-yl)benzamide] results in decreased expression of ZNF483 mRNA (PMID 27188386)
- [NOG protein co-treated with Vorinostat co-treated with the compound co-treated with 4-(5-benzo(1,3)dioxol-5-yl-4-pyridin-2-yl-1H-imidazol-2-yl)benzamide] results in increased expression of NOG mRNA (PMID 27188386, 27188386)
- [NOG protein co-treated with Vorinostat co-treated with the compound co-treated with 4-(5-benzo(1,3)dioxol-5-yl-4-pyridin-2-yl-1H-imidazol-2-yl)benzamide] results in increased expression of NPPB mRNA (PMID 27188386)
- [NOG protein co-treated with Vorinostat co-treated with the compound co-treated with 4-(5-benzo(1,3)dioxol-5-yl-4-pyridin-2-yl-1H-imidazol-2-yl)benzamide] results in increased expression of NPR3 mRNA (PMID 27188386)
- [NOG protein co-treated with Vorinostat co-treated with the compound co-treated with 4-(5-benzo(1,3)dioxol-5-yl-4-pyridin-2-yl-1H-imidazol-2-yl)benzamide] results in increased expression of NPTX2 mRNA (PMID 27188386)
- [NOG protein co-treated with Vorinostat co-treated with the compound co-treated with 4-(5-benzo(1,3)dioxol-5-yl-4-pyridin-2-yl-1H-imidazol-2-yl)benzamide] results in increased expression of NPY mRNA (PMID 27188386)
- [NOG protein co-treated with Vorinostat co-treated with the compound co-treated with 4-(5-benzo(1,3)dioxol-5-yl-4-pyridin-2-yl-1H-imidazol-2-yl)benzamide] results in increased expression of NQO1 mRNA (PMID 27188386)
- [NOG protein co-treated with Vorinostat co-treated with the compound co-treated with 4-(5-benzo(1,3)dioxol-5-yl-4-pyridin-2-yl-1H-imidazol-2-yl)benzamide] results in increased expression of NRG2 mRNA (PMID 27188386)
- [NOG protein co-treated with Vorinostat co-treated with the compound co-treated with 4-(5-benzo(1,3)dioxol-5-yl-4-pyridin-2-yl-1H-imidazol-2-yl)benzamide] results in increased expression of NRN1 mRNA (PMID 27188386)
- [NOG protein co-treated with Vorinostat co-treated with the compound co-treated with 4-(5-benzo(1,3)dioxol-5-yl-4-pyridin-2-yl-1H-imidazol-2-yl)benzamide] results in increased expression of NRP2 mRNA (PMID 27188386)
- [NOG protein co-treated with Vorinostat co-treated with the compound co-treated with 4-(5-benzo(1,3)dioxol-5-yl-4-pyridin-2-yl-1H-imidazol-2-yl)benzamide] results in increased expression of NTM mRNA (PMID 27188386)
- [NOG protein co-treated with Vorinostat co-treated with the compound co-treated with 4-(5-benzo(1,3)dioxol-5-yl-4-pyridin-2-yl-1H-imidazol-2-yl)benzamide] results in increased expression of NUDT4 mRNA (PMID 27188386)
- [NOG protein co-treated with Vorinostat co-treated with the compound co-treated with 4-(5-benzo(1,3)dioxol-5-yl-4-pyridin-2-yl-1H-imidazol-2-yl)benzamide] results in increased expression of OLFM1 mRNA (PMID 27188386)
- [NOG protein co-treated with Vorinostat co-treated with the compound co-treated with 4-(5-benzo(1,3)dioxol-5-yl-4-pyridin-2-yl-1H-imidazol-2-yl)benzamide] results in increased expression of OLFML3 mRNA (PMID 27188386)
- [NOG protein co-treated with Vorinostat co-treated with the compound co-treated with 4-(5-benzo(1,3)dioxol-5-yl-4-pyridin-2-yl-1H-imidazol-2-yl)benzamide] results in increased expression of ONECUT2 mRNA (PMID 27188386)
- [NOG protein co-treated with Vorinostat co-treated with the compound co-treated with 4-(5-benzo(1,3)dioxol-5-yl-4-pyridin-2-yl-1H-imidazol-2-yl)benzamide] results in increased expression of OPCML mRNA (PMID 27188386)
- [NOG protein co-treated with Vorinostat co-treated with the compound co-treated with 4-(5-benzo(1,3)dioxol-5-yl-4-pyridin-2-yl-1H-imidazol-2-yl)benzamide] results in increased expression of OSBPL10 mRNA (PMID 27188386)
- [NOG protein co-treated with Vorinostat co-treated with the compound co-treated with 4-(5-benzo(1,3)dioxol-5-yl-4-pyridin-2-yl-1H-imidazol-2-yl)benzamide] results in increased expression of PAX3 mRNA (PMID 27188386)
- [NOG protein co-treated with Vorinostat co-treated with the compound co-treated with 4-(5-benzo(1,3)dioxol-5-yl-4-pyridin-2-yl-1H-imidazol-2-yl)benzamide] results in increased expression of PAX7 mRNA (PMID 27188386)
- [NOG protein co-treated with Vorinostat co-treated with the compound co-treated with 4-(5-benzo(1,3)dioxol-5-yl-4-pyridin-2-yl-1H-imidazol-2-yl)benzamide] results in increased expression of PCDH10 mRNA (PMID 27188386)
- [NOG protein co-treated with Vorinostat co-treated with the compound co-treated with 4-(5-benzo(1,3)dioxol-5-yl-4-pyridin-2-yl-1H-imidazol-2-yl)benzamide] results in increased expression of PCOLCE2 mRNA (PMID 27188386)
- [NOG protein co-treated with Vorinostat co-treated with the compound co-treated with 4-(5-benzo(1,3)dioxol-5-yl-4-pyridin-2-yl-1H-imidazol-2-yl)benzamide] results in increased expression of PCYT1B mRNA (PMID 27188386)
- [NOG protein co-treated with Vorinostat co-treated with the compound co-treated with 4-(5-benzo(1,3)dioxol-5-yl-4-pyridin-2-yl-1H-imidazol-2-yl)benzamide] results in increased expression of PDE1C mRNA (PMID 27188386)
- [NOG protein co-treated with Vorinostat co-treated with the compound co-treated with 4-(5-benzo(1,3)dioxol-5-yl-4-pyridin-2-yl-1H-imidazol-2-yl)benzamide] results in increased expression of PDE2A mRNA (PMID 27188386)
- [NOG protein co-treated with Vorinostat co-treated with the compound co-treated with 4-(5-benzo(1,3)dioxol-5-yl-4-pyridin-2-yl-1H-imidazol-2-yl)benzamide] results in increased expression of PDE3A mRNA (PMID 27188386)
- [NOG protein co-treated with Vorinostat co-treated with the compound co-treated with 4-(5-benzo(1,3)dioxol-5-yl-4-pyridin-2-yl-1H-imidazol-2-yl)benzamide] results in increased expression of PDE4DIP mRNA (PMID 27188386)
- [NOG protein co-treated with Vorinostat co-treated with the compound co-treated with 4-(5-benzo(1,3)dioxol-5-yl-4-pyridin-2-yl-1H-imidazol-2-yl)benzamide] results in increased expression of PDGFRA mRNA (PMID 27188386)
- [NOG protein co-treated with Vorinostat co-treated with the compound co-treated with 4-(5-benzo(1,3)dioxol-5-yl-4-pyridin-2-yl-1H-imidazol-2-yl)benzamide] results in increased expression of PDLIM4 mRNA (PMID 27188386)
- [NOG protein co-treated with Vorinostat co-treated with the compound co-treated with 4-(5-benzo(1,3)dioxol-5-yl-4-pyridin-2-yl-1H-imidazol-2-yl)benzamide] results in increased expression of PDYN mRNA (PMID 27188386)
- [NOG protein co-treated with Vorinostat co-treated with the compound co-treated with 4-(5-benzo(1,3)dioxol-5-yl-4-pyridin-2-yl-1H-imidazol-2-yl)benzamide] results in increased expression of PFKP mRNA (PMID 27188386)
- [NOG protein co-treated with Vorinostat co-treated with the compound co-treated with 4-(5-benzo(1,3)dioxol-5-yl-4-pyridin-2-yl-1H-imidazol-2-yl)benzamide] results in increased expression of PHLDA1 mRNA (PMID 27188386)
- [NOG protein co-treated with Vorinostat co-treated with the compound co-treated with 4-(5-benzo(1,3)dioxol-5-yl-4-pyridin-2-yl-1H-imidazol-2-yl)benzamide] results in increased expression of PHLDA2 mRNA (PMID 27188386)
- [NOG protein co-treated with Vorinostat co-treated with the compound co-treated with 4-(5-benzo(1,3)dioxol-5-yl-4-pyridin-2-yl-1H-imidazol-2-yl)benzamide] results in increased expression of PITX2 mRNA (PMID 27188386)
- [NOG protein co-treated with Vorinostat co-treated with the compound co-treated with 4-(5-benzo(1,3)dioxol-5-yl-4-pyridin-2-yl-1H-imidazol-2-yl)benzamide] results in increased expression of PKDCC mRNA (PMID 27188386)
- [NOG protein co-treated with Vorinostat co-treated with the compound co-treated with 4-(5-benzo(1,3)dioxol-5-yl-4-pyridin-2-yl-1H-imidazol-2-yl)benzamide] results in increased expression of PKM mRNA (PMID 27188386)
- [NOG protein co-treated with Vorinostat co-treated with the compound co-treated with 4-(5-benzo(1,3)dioxol-5-yl-4-pyridin-2-yl-1H-imidazol-2-yl)benzamide] results in increased expression of PLA2G2A mRNA (PMID 27188386)
- [NOG protein co-treated with Vorinostat co-treated with the compound co-treated with 4-(5-benzo(1,3)dioxol-5-yl-4-pyridin-2-yl-1H-imidazol-2-yl)benzamide] results in increased expression of PLA2G4A mRNA (PMID 27188386)
- [NOG protein co-treated with Vorinostat co-treated with the compound co-treated with 4-(5-benzo(1,3)dioxol-5-yl-4-pyridin-2-yl-1H-imidazol-2-yl)benzamide] results in increased expression of PLAAT1 mRNA (PMID 27188386)
- [NOG protein co-treated with Vorinostat co-treated with the compound co-treated with 4-(5-benzo(1,3)dioxol-5-yl-4-pyridin-2-yl-1H-imidazol-2-yl)benzamide] results in increased expression of PLAT mRNA (PMID 27188386)
- [NOG protein co-treated with Vorinostat co-treated with the compound co-treated with 4-(5-benzo(1,3)dioxol-5-yl-4-pyridin-2-yl-1H-imidazol-2-yl)benzamide] results in increased expression of PLAU mRNA (PMID 27188386)
- [NOG protein co-treated with Vorinostat co-treated with the compound co-treated with 4-(5-benzo(1,3)dioxol-5-yl-4-pyridin-2-yl-1H-imidazol-2-yl)benzamide] results in increased expression of PLCXD3 mRNA (PMID 27188386)
- [NOG protein co-treated with Vorinostat co-treated with the compound co-treated with 4-(5-benzo(1,3)dioxol-5-yl-4-pyridin-2-yl-1H-imidazol-2-yl)benzamide] results in increased expression of PLOD2 mRNA (PMID 27188386)
- [NOG protein co-treated with Vorinostat co-treated with the compound co-treated with 4-(5-benzo(1,3)dioxol-5-yl-4-pyridin-2-yl-1H-imidazol-2-yl)benzamide] results in increased expression of POLR3G mRNA (PMID 27188386)
- [NOG protein co-treated with Vorinostat co-treated with the compound co-treated with 4-(5-benzo(1,3)dioxol-5-yl-4-pyridin-2-yl-1H-imidazol-2-yl)benzamide] results in increased expression of PPP1R3B mRNA (PMID 27188386)
- [NOG protein co-treated with Vorinostat co-treated with the compound co-treated with 4-(5-benzo(1,3)dioxol-5-yl-4-pyridin-2-yl-1H-imidazol-2-yl)benzamide] results in increased expression of PREX1 mRNA (PMID 27188386)
- [NOG protein co-treated with Vorinostat co-treated with the compound co-treated with 4-(5-benzo(1,3)dioxol-5-yl-4-pyridin-2-yl-1H-imidazol-2-yl)benzamide] results in increased expression of PRKCA mRNA (PMID 27188386)
- [NOG protein co-treated with Vorinostat co-treated with the compound co-treated with 4-(5-benzo(1,3)dioxol-5-yl-4-pyridin-2-yl-1H-imidazol-2-yl)benzamide] results in increased expression of PRKCB mRNA (PMID 27188386)
- [NOG protein co-treated with Vorinostat co-treated with the compound co-treated with 4-(5-benzo(1,3)dioxol-5-yl-4-pyridin-2-yl-1H-imidazol-2-yl)benzamide] results in increased expression of PRKCH mRNA (PMID 27188386)
- [NOG protein co-treated with Vorinostat co-treated with the compound co-treated with 4-(5-benzo(1,3)dioxol-5-yl-4-pyridin-2-yl-1H-imidazol-2-yl)benzamide] results in increased expression of PROCR mRNA (PMID 27188386)
- [NOG protein co-treated with Vorinostat co-treated with the compound co-treated with 4-(5-benzo(1,3)dioxol-5-yl-4-pyridin-2-yl-1H-imidazol-2-yl)benzamide] results in increased expression of PROX1 mRNA (PMID 27188386)
- [NOG protein co-treated with Vorinostat co-treated with the compound co-treated with 4-(5-benzo(1,3)dioxol-5-yl-4-pyridin-2-yl-1H-imidazol-2-yl)benzamide] results in increased expression of PRRG1 mRNA (PMID 27188386)
- [NOG protein co-treated with Vorinostat co-treated with the compound co-treated with 4-(5-benzo(1,3)dioxol-5-yl-4-pyridin-2-yl-1H-imidazol-2-yl)benzamide] results in increased expression of PSMB10 mRNA (PMID 27188386)
- [NOG protein co-treated with Vorinostat co-treated with the compound co-treated with 4-(5-benzo(1,3)dioxol-5-yl-4-pyridin-2-yl-1H-imidazol-2-yl)benzamide] results in increased expression of PWRN1 mRNA (PMID 27188386)
- [NOG protein co-treated with Vorinostat co-treated with the compound co-treated with 4-(5-benzo(1,3)dioxol-5-yl-4-pyridin-2-yl-1H-imidazol-2-yl)benzamide] results in increased expression of PYGL mRNA (PMID 27188386)
- [NOG protein co-treated with Vorinostat co-treated with the compound co-treated with 4-(5-benzo(1,3)dioxol-5-yl-4-pyridin-2-yl-1H-imidazol-2-yl)benzamide] results in increased expression of RAB20 mRNA (PMID 27188386)
- [NOG protein co-treated with Vorinostat co-treated with the compound co-treated with 4-(5-benzo(1,3)dioxol-5-yl-4-pyridin-2-yl-1H-imidazol-2-yl)benzamide] results in increased expression of RAB31 mRNA (PMID 27188386)
- [NOG protein co-treated with Vorinostat co-treated with the compound co-treated with 4-(5-benzo(1,3)dioxol-5-yl-4-pyridin-2-yl-1H-imidazol-2-yl)benzamide] results in increased expression of RAB3C mRNA (PMID 27188386)
- [NOG protein co-treated with Vorinostat co-treated with the compound co-treated with 4-(5-benzo(1,3)dioxol-5-yl-4-pyridin-2-yl-1H-imidazol-2-yl)benzamide] results in increased expression of RAB7B mRNA (PMID 27188386)
- [NOG protein co-treated with Vorinostat co-treated with the compound co-treated with 4-(5-benzo(1,3)dioxol-5-yl-4-pyridin-2-yl-1H-imidazol-2-yl)benzamide] results in increased expression of RASL11B mRNA (PMID 27188386)
- [NOG protein co-treated with Vorinostat co-treated with the compound co-treated with 4-(5-benzo(1,3)dioxol-5-yl-4-pyridin-2-yl-1H-imidazol-2-yl)benzamide] results in increased expression of RASL12 mRNA (PMID 27188386)
- [NOG protein co-treated with Vorinostat co-treated with the compound co-treated with 4-(5-benzo(1,3)dioxol-5-yl-4-pyridin-2-yl-1H-imidazol-2-yl)benzamide] results in increased expression of RBM43 mRNA (PMID 27188386)
- [NOG protein co-treated with Vorinostat co-treated with the compound co-treated with 4-(5-benzo(1,3)dioxol-5-yl-4-pyridin-2-yl-1H-imidazol-2-yl)benzamide] results in increased expression of RBMS3 mRNA (PMID 27188386)
- [NOG protein co-treated with Vorinostat co-treated with the compound co-treated with 4-(5-benzo(1,3)dioxol-5-yl-4-pyridin-2-yl-1H-imidazol-2-yl)benzamide] results in increased expression of RBP1 mRNA (PMID 27188386)
- [NOG protein co-treated with Vorinostat co-treated with the compound co-treated with 4-(5-benzo(1,3)dioxol-5-yl-4-pyridin-2-yl-1H-imidazol-2-yl)benzamide] results in increased expression of RCAN1 mRNA (PMID 27188386)
- [NOG protein co-treated with Vorinostat co-treated with the compound co-treated with 4-(5-benzo(1,3)dioxol-5-yl-4-pyridin-2-yl-1H-imidazol-2-yl)benzamide] results in increased expression of REG1B mRNA (PMID 27188386)
- [NOG protein co-treated with Vorinostat co-treated with the compound co-treated with 4-(5-benzo(1,3)dioxol-5-yl-4-pyridin-2-yl-1H-imidazol-2-yl)benzamide] results in increased expression of RELN mRNA (PMID 27188386)
- [NOG protein co-treated with Vorinostat co-treated with the compound co-treated with 4-(5-benzo(1,3)dioxol-5-yl-4-pyridin-2-yl-1H-imidazol-2-yl)benzamide] results in increased expression of RFTN2 mRNA (PMID 27188386)
- [NOG protein co-treated with Vorinostat co-treated with the compound co-treated with 4-(5-benzo(1,3)dioxol-5-yl-4-pyridin-2-yl-1H-imidazol-2-yl)benzamide] results in increased expression of RGS4 mRNA (PMID 27188386)
- [NOG protein co-treated with Vorinostat co-treated with the compound co-treated with 4-(5-benzo(1,3)dioxol-5-yl-4-pyridin-2-yl-1H-imidazol-2-yl)benzamide] results in increased expression of RGS5 mRNA (PMID 27188386)
- [NOG protein co-treated with Vorinostat co-treated with the compound co-treated with 4-(5-benzo(1,3)dioxol-5-yl-4-pyridin-2-yl-1H-imidazol-2-yl)benzamide] results in increased expression of RHOB mRNA (PMID 27188386)
- [NOG protein co-treated with Vorinostat co-treated with the compound co-treated with 4-(5-benzo(1,3)dioxol-5-yl-4-pyridin-2-yl-1H-imidazol-2-yl)benzamide] results in increased expression of RHOBTB3 mRNA (PMID 27188386)
- [NOG protein co-treated with Vorinostat co-treated with the compound co-treated with 4-(5-benzo(1,3)dioxol-5-yl-4-pyridin-2-yl-1H-imidazol-2-yl)benzamide] results in increased expression of RIMS1 mRNA (PMID 27188386)
- [NOG protein co-treated with Vorinostat co-treated with the compound co-treated with 4-(5-benzo(1,3)dioxol-5-yl-4-pyridin-2-yl-1H-imidazol-2-yl)benzamide] results in increased expression of RND3 mRNA (PMID 27188386)
- [NOG protein co-treated with Vorinostat co-treated with the compound co-treated with 4-(5-benzo(1,3)dioxol-5-yl-4-pyridin-2-yl-1H-imidazol-2-yl)benzamide] results in increased expression of RREB1 mRNA (PMID 27188386)
- [NOG protein co-treated with Vorinostat co-treated with the compound co-treated with 4-(5-benzo(1,3)dioxol-5-yl-4-pyridin-2-yl-1H-imidazol-2-yl)benzamide] results in increased expression of RUNX1T1 mRNA (PMID 27188386)
- [NOG protein co-treated with Vorinostat co-treated with the compound co-treated with 4-(5-benzo(1,3)dioxol-5-yl-4-pyridin-2-yl-1H-imidazol-2-yl)benzamide] results in increased expression of S100A10 mRNA (PMID 27188386)
- [NOG protein co-treated with Vorinostat co-treated with the compound co-treated with 4-(5-benzo(1,3)dioxol-5-yl-4-pyridin-2-yl-1H-imidazol-2-yl)benzamide] results in increased expression of S100A11 mRNA (PMID 27188386)
- [NOG protein co-treated with Vorinostat co-treated with the compound co-treated with 4-(5-benzo(1,3)dioxol-5-yl-4-pyridin-2-yl-1H-imidazol-2-yl)benzamide] results in increased expression of S100A6 mRNA (PMID 27188386)
- [NOG protein co-treated with Vorinostat co-treated with the compound co-treated with 4-(5-benzo(1,3)dioxol-5-yl-4-pyridin-2-yl-1H-imidazol-2-yl)benzamide] results in increased expression of S100B mRNA (PMID 27188386)
- [NOG protein co-treated with Vorinostat co-treated with the compound co-treated with 4-(5-benzo(1,3)dioxol-5-yl-4-pyridin-2-yl-1H-imidazol-2-yl)benzamide] results in increased expression of SAMD11 mRNA (PMID 27188386)
- [NOG protein co-treated with Vorinostat co-treated with the compound co-treated with 4-(5-benzo(1,3)dioxol-5-yl-4-pyridin-2-yl-1H-imidazol-2-yl)benzamide] results in increased expression of SAMD5 mRNA (PMID 27188386)
- [NOG protein co-treated with Vorinostat co-treated with the compound co-treated with 4-(5-benzo(1,3)dioxol-5-yl-4-pyridin-2-yl-1H-imidazol-2-yl)benzamide] results in increased expression of SAT1 mRNA (PMID 27188386)
- [NOG protein co-treated with Vorinostat co-treated with the compound co-treated with 4-(5-benzo(1,3)dioxol-5-yl-4-pyridin-2-yl-1H-imidazol-2-yl)benzamide] results in increased expression of SCG3 mRNA (PMID 27188386)
- [NOG protein co-treated with Vorinostat co-treated with the compound co-treated with 4-(5-benzo(1,3)dioxol-5-yl-4-pyridin-2-yl-1H-imidazol-2-yl)benzamide] results in increased expression of SCGN mRNA (PMID 27188386)
- [NOG protein co-treated with Vorinostat co-treated with the compound co-treated with 4-(5-benzo(1,3)dioxol-5-yl-4-pyridin-2-yl-1H-imidazol-2-yl)benzamide] results in increased expression of SCN3A mRNA (PMID 27188386)
- [NOG protein co-treated with Vorinostat co-treated with the compound co-treated with 4-(5-benzo(1,3)dioxol-5-yl-4-pyridin-2-yl-1H-imidazol-2-yl)benzamide] results in increased expression of SCN4B mRNA (PMID 27188386)
- [NOG protein co-treated with Vorinostat co-treated with the compound co-treated with 4-(5-benzo(1,3)dioxol-5-yl-4-pyridin-2-yl-1H-imidazol-2-yl)benzamide] results in increased expression of SCRG1 mRNA (PMID 27188386)
- [NOG protein co-treated with Vorinostat co-treated with the compound co-treated with 4-(5-benzo(1,3)dioxol-5-yl-4-pyridin-2-yl-1H-imidazol-2-yl)benzamide] results in increased expression of SEC16B mRNA (PMID 27188386)
- [NOG protein co-treated with Vorinostat co-treated with the compound co-treated with 4-(5-benzo(1,3)dioxol-5-yl-4-pyridin-2-yl-1H-imidazol-2-yl)benzamide] results in increased expression of SEMA3C mRNA (PMID 27188386)
- [NOG protein co-treated with Vorinostat co-treated with the compound co-treated with 4-(5-benzo(1,3)dioxol-5-yl-4-pyridin-2-yl-1H-imidazol-2-yl)benzamide] results in increased expression of SEMA3E mRNA (PMID 27188386)
- [NOG protein co-treated with Vorinostat co-treated with the compound co-treated with 4-(5-benzo(1,3)dioxol-5-yl-4-pyridin-2-yl-1H-imidazol-2-yl)benzamide] results in increased expression of SEMA5A mRNA (PMID 27188386)
- [NOG protein co-treated with Vorinostat co-treated with the compound co-treated with 4-(5-benzo(1,3)dioxol-5-yl-4-pyridin-2-yl-1H-imidazol-2-yl)benzamide] results in increased expression of SERPINB9 mRNA (PMID 27188386)
- [NOG protein co-treated with Vorinostat co-treated with the compound co-treated with 4-(5-benzo(1,3)dioxol-5-yl-4-pyridin-2-yl-1H-imidazol-2-yl)benzamide] results in increased expression of SETDB2 mRNA (PMID 27188386)
- [NOG protein co-treated with Vorinostat co-treated with the compound co-treated with 4-(5-benzo(1,3)dioxol-5-yl-4-pyridin-2-yl-1H-imidazol-2-yl)benzamide] results in increased expression of SEZ6 mRNA (PMID 27188386)
- [NOG protein co-treated with Vorinostat co-treated with the compound co-treated with 4-(5-benzo(1,3)dioxol-5-yl-4-pyridin-2-yl-1H-imidazol-2-yl)benzamide] results in increased expression of SFMBT2 mRNA (PMID 27188386)
- [NOG protein co-treated with Vorinostat co-treated with the compound co-treated with 4-(5-benzo(1,3)dioxol-5-yl-4-pyridin-2-yl-1H-imidazol-2-yl)benzamide] results in increased expression of SFN mRNA (PMID 27188386)
- [NOG protein co-treated with Vorinostat co-treated with the compound co-treated with 4-(5-benzo(1,3)dioxol-5-yl-4-pyridin-2-yl-1H-imidazol-2-yl)benzamide] results in increased expression of SGK3 mRNA (PMID 27188386)
- [NOG protein co-treated with Vorinostat co-treated with the compound co-treated with 4-(5-benzo(1,3)dioxol-5-yl-4-pyridin-2-yl-1H-imidazol-2-yl)benzamide] results in increased expression of SHC1 mRNA (PMID 27188386)
- [NOG protein co-treated with Vorinostat co-treated with the compound co-treated with 4-(5-benzo(1,3)dioxol-5-yl-4-pyridin-2-yl-1H-imidazol-2-yl)benzamide] results in increased expression of SHOX2 mRNA (PMID 27188386)
- [NOG protein co-treated with Vorinostat co-treated with the compound co-treated with 4-(5-benzo(1,3)dioxol-5-yl-4-pyridin-2-yl-1H-imidazol-2-yl)benzamide] results in increased expression of SLC16A4 mRNA (PMID 27188386)
- [NOG protein co-treated with Vorinostat co-treated with the compound co-treated with 4-(5-benzo(1,3)dioxol-5-yl-4-pyridin-2-yl-1H-imidazol-2-yl)benzamide] results in increased expression of SLC18B1 mRNA (PMID 27188386)
- [NOG protein co-treated with Vorinostat co-treated with the compound co-treated with 4-(5-benzo(1,3)dioxol-5-yl-4-pyridin-2-yl-1H-imidazol-2-yl)benzamide] results in increased expression of SLC1A3 mRNA (PMID 27188386)
- [NOG protein co-treated with Vorinostat co-treated with the compound co-treated with 4-(5-benzo(1,3)dioxol-5-yl-4-pyridin-2-yl-1H-imidazol-2-yl)benzamide] results in increased expression of SLC25A12 mRNA (PMID 27188386)
- [NOG protein co-treated with Vorinostat co-treated with the compound co-treated with 4-(5-benzo(1,3)dioxol-5-yl-4-pyridin-2-yl-1H-imidazol-2-yl)benzamide] results in increased expression of SLC25A16 mRNA (PMID 27188386)
- [NOG protein co-treated with Vorinostat co-treated with the compound co-treated with 4-(5-benzo(1,3)dioxol-5-yl-4-pyridin-2-yl-1H-imidazol-2-yl)benzamide] results in increased expression of SLC2A3 mRNA (PMID 27188386)
- [NOG protein co-treated with Vorinostat co-treated with the compound co-treated with 4-(5-benzo(1,3)dioxol-5-yl-4-pyridin-2-yl-1H-imidazol-2-yl)benzamide] results in increased expression of SLC30A10 mRNA (PMID 27188386)
- [NOG protein co-treated with Vorinostat co-treated with the compound co-treated with 4-(5-benzo(1,3)dioxol-5-yl-4-pyridin-2-yl-1H-imidazol-2-yl)benzamide] results in increased expression of SLC39A8 mRNA (PMID 27188386)
- [NOG protein co-treated with Vorinostat co-treated with the compound co-treated with 4-(5-benzo(1,3)dioxol-5-yl-4-pyridin-2-yl-1H-imidazol-2-yl)benzamide] results in increased expression of SLC5A12 mRNA (PMID 27188386)
- [NOG protein co-treated with Vorinostat co-treated with the compound co-treated with 4-(5-benzo(1,3)dioxol-5-yl-4-pyridin-2-yl-1H-imidazol-2-yl)benzamide] results in increased expression of SLC6A15 mRNA (PMID 27188386)
- [NOG protein co-treated with Vorinostat co-treated with the compound co-treated with 4-(5-benzo(1,3)dioxol-5-yl-4-pyridin-2-yl-1H-imidazol-2-yl)benzamide] results in increased expression of SLC7A11 mRNA (PMID 27188386)
- [NOG protein co-treated with Vorinostat co-treated with the compound co-treated with 4-(5-benzo(1,3)dioxol-5-yl-4-pyridin-2-yl-1H-imidazol-2-yl)benzamide] results in increased expression of SLC7A6 mRNA (PMID 27188386)
- [NOG protein co-treated with Vorinostat co-treated with the compound co-treated with 4-(5-benzo(1,3)dioxol-5-yl-4-pyridin-2-yl-1H-imidazol-2-yl)benzamide] results in increased expression of SLCO4C1 mRNA (PMID 27188386)
- [NOG protein co-treated with Vorinostat co-treated with the compound co-treated with 4-(5-benzo(1,3)dioxol-5-yl-4-pyridin-2-yl-1H-imidazol-2-yl)benzamide] results in increased expression of SLCO6A1 mRNA (PMID 27188386)
- [NOG protein co-treated with Vorinostat co-treated with the compound co-treated with 4-(5-benzo(1,3)dioxol-5-yl-4-pyridin-2-yl-1H-imidazol-2-yl)benzamide] results in increased expression of SLFN12 mRNA (PMID 27188386)
- [NOG protein co-treated with Vorinostat co-treated with the compound co-treated with 4-(5-benzo(1,3)dioxol-5-yl-4-pyridin-2-yl-1H-imidazol-2-yl)benzamide] results in increased expression of SLIT1 mRNA (PMID 27188386)
- [NOG protein co-treated with Vorinostat co-treated with the compound co-treated with 4-(5-benzo(1,3)dioxol-5-yl-4-pyridin-2-yl-1H-imidazol-2-yl)benzamide] results in increased expression of SLIT2 mRNA (PMID 27188386)
- [NOG protein co-treated with Vorinostat co-treated with the compound co-treated with 4-(5-benzo(1,3)dioxol-5-yl-4-pyridin-2-yl-1H-imidazol-2-yl)benzamide] results in increased expression of SLIT3 mRNA (PMID 27188386)
- [NOG protein co-treated with Vorinostat co-treated with the compound co-treated with 4-(5-benzo(1,3)dioxol-5-yl-4-pyridin-2-yl-1H-imidazol-2-yl)benzamide] results in increased expression of SLITRK6 mRNA (PMID 27188386)
- [NOG protein co-treated with Vorinostat co-treated with the compound co-treated with 4-(5-benzo(1,3)dioxol-5-yl-4-pyridin-2-yl-1H-imidazol-2-yl)benzamide] results in increased expression of SNAI2 mRNA (PMID 27188386)
- [NOG protein co-treated with Vorinostat co-treated with the compound co-treated with 4-(5-benzo(1,3)dioxol-5-yl-4-pyridin-2-yl-1H-imidazol-2-yl)benzamide] results in increased expression of SNAP25 mRNA (PMID 27188386)
- [NOG protein co-treated with Vorinostat co-treated with the compound co-treated with 4-(5-benzo(1,3)dioxol-5-yl-4-pyridin-2-yl-1H-imidazol-2-yl)benzamide] results in increased expression of SNX24 mRNA (PMID 27188386)
- [NOG protein co-treated with Vorinostat co-treated with the compound co-treated with 4-(5-benzo(1,3)dioxol-5-yl-4-pyridin-2-yl-1H-imidazol-2-yl)benzamide] results in increased expression of SOX10 mRNA (PMID 27188386)
- [NOG protein co-treated with Vorinostat co-treated with the compound co-treated with 4-(5-benzo(1,3)dioxol-5-yl-4-pyridin-2-yl-1H-imidazol-2-yl)benzamide] results in increased expression of SOX9 mRNA (PMID 27188386)

Compound: dorsomorphin (MeSH C516138)
